A KEGG ortholog group

This ortholog is transmembrane protein 234.
KEGG ortholog K28777
Symbol: TMEM234

Genes in model organisms
Homo sapiens (human): TMEM234
Drosophila melanogaster (fruit fly): CG12929
Arabidopsis thaliana (thale cress): AT5G19570
Rattus norvegicus (rat): Tmem234
Oryza sativa japonica (Japanese rice): 4338015
